Hook1-Vps18 complex
Homo sapiens, CORUM

FTS and Hook proteins associate with class B and class C components of the HOPS complex.

Functions: endosomal transport
Cell line: human embryonic kidney 293T cells
Purification: anti tag coimmunoprecipitation
Reference: PMID 18799622

Subunits (2):
- HOOK1 (hook microtubule tethering protein 1): Protein Hook homolog 1
- VPS18 (VPS18 core subunit of CORVET and HOPS complexes): Vacuolar protein sorting-associated protein 18 homolog
